rack1 (ZFIN:ZDB-GENE-990415-89)
Organism: Danio rerio
Type: Gene Ontology causal activity model

Annotated activities:
- rack1 acts causally upstream of or within regulation of cell division [mutant phenotype: PMID 21262816]
- rack1 acts causally upstream of or within convergent extension involved in gastrulation [mutant phenotype: PMID 21262816]
- rack1 acts causally upstream of or within regulation of establishment of cell polarity [mutant phenotype: PMID 21262816]
- rack1 acts causally upstream of or within regulation of protein localization [mutant phenotype: PMID 21262816]
- rack1 acts causally upstream of or within negative regulation of Wnt signaling pathway [mutant phenotype: PMID 21262816]
- rack1 acts causally upstream of or within angiogenesis [mutant phenotype: PMID 19389629]
Other statements:
- rack1 (located in cytoplasm) [direct assay: PMID 21262816]